proprotein convertase subtilisin/kexin type 4
Class: enzyme
Family: S8: Subtilisin
Genes: human PCSK4; mouse Pcsk4; rat Pcsk4

Ligands:
1. furin inhibitor peptide (inhibitor, inhibition; pKi 6.4; human; PMID 17537721)